# HpxS regulon

Organism: Erwinia amylovora ATCC 49946
Source: RegPrecise 3
Regulator type: Transcription factor
Size: 3 genes in 1 operons
Method: comparative genomics reconstruction; positions are relative to the first gene's start codon

Regulated operons:
- hpxS-hyuE-hpxB. Sites: ACATGTATACAATA at -68 (score 4.8); TTATGTGTACGATT at -46 (score 4.2). Genes: hpxS (EAM_0859): Transcriptional regulator for allantoin utilization, GntR family; hyuE (EAM_0860): Hydantoin racemase (EC 5.1.99.-); hpxB (EAM_0861): Allantoinase, urate catabolism protein.

Biological process: Allantoin utilization
Regulator family: GntR/Others
Regulator locus tag: EAM_0859
Regulog: HpxS - Enterobacteriales
